Caption: The Ca2+signaling pathway and the roles of CD38, Ca2+ channels, and G-protein-coupled receptors. In the Ca2+-dependent signaling pathway, PLCb generates IP3 that binds to its receptor on the sarcoplasmic reticulum (SR) membrane and induces Ca2+i release. Ca2+i activates calmodulin and myosin light chain kinase (MLCK) to induce actin-myosin cross-bridge cycling and subsequently smooth muscle spasm. CD38 expression evokes the generation of cyclic ADP-ribose, which binds to the ryanodine receptor and stimulates the SR to release Ca2+i. SERCA refills the SR with cytosolic Ca2+i and inhibits smooth muscle spasm. The Ca2+-independent pathway is mediated by RhoA and ROCK, which phosphorylate and inactivate MYTP1, leading to airway smooth muscle spasm
Paper: Targeting cell signaling in allergic asthma. Seyyed Shamsadin Athari. Signal Transduct Target Ther. 2019;4:45. PMC6799822, F6
Pathway figure: Ca2+signaling pathway and the roles of CD38, Ca2+ channels, and G-protein-coupled receptors
